Pathway: methanogenesis from CO(2)
Organism: Methanothermobacter thermautotrophicus (strain ATCC 29096 / DSM 1053 / JCM 10044 / NBRC 100330 / Delta H) (Methanobacterium thermoautotrophicum)

Class: One-carbon metabolism

Sub-pathway: 5,10-methenyl-5,6,7,8-tetrahydromethanopterin from CO(2)
Step 1 of 3: Molybdenum-containing formylmethanofuran dehydrogenase 1 subunit C, gene fmdC (MTH_918), UniProt O27002, EC 1.2.7.12
  N-formylmethanofuran + 2 oxidized [2Fe-2S]-[ferredoxin] + H2O = methanofuran + 2 reduced [2Fe-2S]-[ferredoxin] + CO2 + H(+) [RHEA:19841]
  Regulation: Inactivated by cyanide.
  Function: Catalyzes the reversible oxidation of CO(2) and methanofuran (MFR) to N-formylmethanofuran (CHO-MFR). Can only oxidize formylmethanofuran. This enzyme is oxygen-labile.
Step 1 of 3: Tungsten-containing formylmethanofuran dehydrogenase 2 subunit C, gene fwdC (MTH_1558), UniProt O27600, EC 1.2.7.12
  N-formylmethanofuran + 2 oxidized [2Fe-2S]-[ferredoxin] + H2O = methanofuran + 2 reduced [2Fe-2S]-[ferredoxin] + CO2 + H(+) [RHEA:19841]
  Regulation: Not inactivated by cyanide.
Step 2 of 3: Formylmethanofuran--tetrahydromethanopterin formyltransferase, gene ftr (MTH_1259), UniProt P21348, EC 2.3.1.101
  N-formylmethanofuran + 5,6,7,8-tetrahydromethanopterin + H(+) = N(5)-formyl-5,6,7,8-tetrahydromethanopterin + methanofuran [RHEA:18061]
  Location: Cytoplasm
  Function: Catalyzes the reversible transfer of a formyl group from formylmethanofuran (formyl-MFR) to tetrahydromethanopterin (H(4)MPT) to produce 5-formyl tetrahydromethanopterin (5-formyl-H(4)MPT) and methanofuran (MFR).
  Evidence for the pathway: by sequence model
Step 3 of 3: Methenyltetrahydromethanopterin cyclohydrolase, gene mch (MTH_773), UniProt O26867, EC 3.5.4.27
  5,10-methenyl-5,6,7,8-tetrahydromethanopterin + H2O = N(5)-formyl-5,6,7,8-tetrahydromethanopterin + H(+) [RHEA:19053]
  Location: Cytoplasm

Sub-pathway: 5,10-methylene-5,6,7,8-tetrahydromethanopterin from 5,10-methenyl-5,6,7,8-tetrahydromethanopterin (coenzyme F420 route)
Step 1 of 1: F420-dependent methylenetetrahydromethanopterin dehydrogenase, gene mtd (MTH_1464), UniProt Q50501, EC 1.5.98.1
  5,10-methylenetetrahydromethanopterin + oxidized coenzyme F420-(gamma-L-Glu)(n) + 2 H(+) = 5,10-methenyl-5,6,7,8-tetrahydromethanopterin + reduced coenzyme F420-(gamma-L-Glu)(n) [RHEA:16721]
  Function: Catalyzes the reversible reduction of methenyl-H(4)MPT(+) to methylene-H(4)MPT.

Sub-pathway: 5,10-methylene-5,6,7,8-tetrahydromethanopterin from 5,10-methenyl-5,6,7,8-tetrahydromethanopterin (hydrogen route)
Step 1 of 1: 5,10-methenyltetrahydromethanopterin hydrogenase, gene hmd (MTH_1142), UniProt O27211, EC 1.12.98.2
  5,10-methenyl-5,6,7,8-tetrahydromethanopterin + H2 = 5,10-methylenetetrahydromethanopterin + H(+) [RHEA:20017]
  Function: Catalyzes the reversible reduction of methenyl-H(4)MPT(+) to methylene-H(4)MPT.

Sub-pathway: methyl-coenzyme M from 5,10-methylene-5,6,7,8-tetrahydromethanopterin
Step 1 of 2: 5,10-methylenetetrahydromethanopterin reductase, gene mer (MTH_1752), UniProt O27784, EC 1.5.98.2
  5-methyl-5,6,7,8-tetrahydromethanopterin + oxidized coenzyme F420-(gamma-L-Glu)(n) + H(+) = 5,10-methylenetetrahydromethanopterin + reduced coenzyme F420-(gamma-L-Glu)(n) [RHEA:21144] PMID:2298726
  Location: Cytoplasm
  Function: Catalyzes the reversible reduction of methylene-H(4)MPT to methyl-H(4)MPT.
  Evidence for the pathway: experimental (PMID:2298726)
Step 2 of 2: Tetrahydromethanopterin S-methyltransferase subunit A 1, gene mtrA1 (MTH_1159), UniProt O27227, EC 7.2.1.4
  5-methyl-5,6,7,8-tetrahydromethanopterin + coenzyme M + 2 Na(+)(in) = 5,6,7,8-tetrahydromethanopterin + methyl-coenzyme M + 2 Na(+)(out) [RHEA:53492]
  Cofactors: 5-hydroxybenzimidazolylcob(I)amide
  Location: Cell membrane; Single-pass membrane protein
  Evidence for the pathway: by sequence model
Step 2 of 2: Tetrahydromethanopterin S-methyltransferase subunit A 2, gene mtrA2 (MTH_1062), UniProt O27134, EC 7.2.1.4
  5-methyl-5,6,7,8-tetrahydromethanopterin + coenzyme M + 2 Na(+)(in) = 5,6,7,8-tetrahydromethanopterin + methyl-coenzyme M + 2 Na(+)(out) [RHEA:53492]
  Cofactors: 5-hydroxybenzimidazolylcob(I)amide
  Location: Cell membrane; Single-pass membrane protein
  Evidence for the pathway: by sequence model
Step 2 of 2: Tetrahydromethanopterin S-methyltransferase subunit B, gene mtrB (MTH_1160), UniProt O27228, EC 7.2.1.4
  5-methyl-5,6,7,8-tetrahydromethanopterin + coenzyme M + 2 Na(+)(in) = 5,6,7,8-tetrahydromethanopterin + methyl-coenzyme M + 2 Na(+)(out) [RHEA:53492]
  Location: Cell membrane; Single-pass membrane protein
Step 2 of 2: Tetrahydromethanopterin S-methyltransferase subunit C, gene mtrC (MTH_1161), UniProt O27229, EC 7.2.1.4
  5-methyl-5,6,7,8-tetrahydromethanopterin + coenzyme M + 2 Na(+)(in) = 5,6,7,8-tetrahydromethanopterin + methyl-coenzyme M + 2 Na(+)(out) [RHEA:53492]
  Location: Cell membrane; Multi-pass membrane protein
Step 2 of 2: Tetrahydromethanopterin S-methyltransferase subunit D, gene mtrD (MTH_1162), UniProt O27230, EC 7.2.1.4
  5-methyl-5,6,7,8-tetrahydromethanopterin + coenzyme M + 2 Na(+)(in) = 5,6,7,8-tetrahydromethanopterin + methyl-coenzyme M + 2 Na(+)(out) [RHEA:53492]
  Location: Cell membrane; Multi-pass membrane protein
  Function: Part of a complex that catalyzes the formation of methyl-coenzyme M and tetrahydromethanopterin from coenzyme M and methyl-tetrahydromethanopterin. This is an energy-conserving, sodium-ion translocating step.
Step 2 of 2: Tetrahydromethanopterin S-methyltransferase subunit E, gene mtrE (MTH_1163), UniProt O27231, EC 7.2.1.4
  5-methyl-5,6,7,8-tetrahydromethanopterin + coenzyme M + 2 Na(+)(in) = 5,6,7,8-tetrahydromethanopterin + methyl-coenzyme M + 2 Na(+)(out) [RHEA:53492]
  Location: Cell membrane; Multi-pass membrane protein
  Function: Part of a complex that catalyzes the formation of methyl-coenzyme M and tetrahydromethanopterin from coenzyme M and methyl-tetrahydromethanopterin. This is an energy-conserving, sodium-ion translocating step.
Step 2 of 2: Tetrahydromethanopterin S-methyltransferase subunit F, gene mtrF (MTH_1158), UniProt O27226, EC 7.2.1.4
  5-methyl-5,6,7,8-tetrahydromethanopterin + coenzyme M + 2 Na(+)(in) = 5,6,7,8-tetrahydromethanopterin + methyl-coenzyme M + 2 Na(+)(out) [RHEA:53492]
  Location: Cell membrane; Single-pass membrane protein
  Function: Part of a complex that catalyzes the formation of methyl-coenzyme M and tetrahydromethanopterin from coenzyme M and methyl-tetrahydromethanopterin. This is an energy-conserving, sodium-ion translocating step.
Step 2 of 2: Tetrahydromethanopterin S-methyltransferase subunit G, gene mtrG (MTH_1157), UniProt O27225, EC 7.2.1.4
  5-methyl-5,6,7,8-tetrahydromethanopterin + coenzyme M + 2 Na(+)(in) = 5,6,7,8-tetrahydromethanopterin + methyl-coenzyme M + 2 Na(+)(out) [RHEA:53492]
  Location: Cell membrane; Single-pass membrane protein
  Evidence for the pathway: by sequence model
Step 2 of 2: Tetrahydromethanopterin S-methyltransferase subunit H, gene mtrH (MTH_1156), UniProt O27224, EC 7.2.1.4
  5-methyl-5,6,7,8-tetrahydromethanopterin + coenzyme M + 2 Na(+)(in) = 5,6,7,8-tetrahydromethanopterin + methyl-coenzyme M + 2 Na(+)(out) [RHEA:53492]
  Function: Part of a complex that catalyzes the formation of methyl-coenzyme M and tetrahydromethanopterin from coenzyme M and methyl-tetrahydromethanopterin. This is an energy-conserving, sodium-ion translocating step. MtrH catalyzes the transfer of the methyl group from methyl-tetrahydromethanopterin to the corrinoid prosthetic group of MtrA.
  Evidence for the pathway: by sequence model
